MNXR165032: reaction in the MetaNetX namespace

Reaction: H(+) (MNXM1) + O2 (MNXM735438) + a [protein]-L-histidine-FADH2 (MNXM744011) = a [protein]-L-histidine-flavin-N5-oxide (MNXM744012) + H2O (WATER)
Mass and charge balanced.
Compounds:
- H(+) (MNXM1; mnx:PROTON), H, charge 1, SMILES [H+]
- O2 (MNXM735438; chebi:15379), O2, charge 0, SMILES O=O
- a [protein]-L-histidine-FADH2 (MNXM744011; metacycM:Protein-His-FADH2), C33H38N12O16P2*2, charge -2, SMILES [*]N[C@@H](CC1=CN=CN1CC1=C(C)C=C2C(=C1)NC1=C(NC(=O)NC1=O)N2C[C@H](O)[C@H](O)[C@H](O)COP(=O)([O-])OP(=O)([O-])OC[C@H]1O[C@@H](N2C=NC3=C2N=CN=C3N)[C@H](O)[C@@H]1O)C([*])=O
- a [protein]-L-histidine-flavin-N5-oxide (MNXM744012; metacycM:Protein-His-FIN5O), C33H37N12O17P2*2, charge -1, SMILES [*]N[C@@H](CC1=CN=CN1CC1=C(C)C=C2C(=C1)[N+](=O)C1=C(NC(=O)NC1=O)N2C[C@H](O)[C@H](O)[C@H](O)COP(=O)([O-])OP(=O)([O-])OC[C@H]1O[C@@H](N2C=NC3=C2N=CN=C3N)[C@H](O)[C@@H]1O)C([*])=O
- H2O (WATER; mnx:WATER), H2O, charge 0, SMILES [H]O[H]

The same reaction in each source database:
- MetaCyc RXN-20705: a [protein]-L-histidine-FADH2 + dioxygen + H+ => a [protein]-L-histidine-flavin-N5-oxide + H2O
